Organism: Escherichia coli K-12 MG1655
Source: RegulonDB 14.5
Location: 3808540-3810304, forward strand
Promoter sequences: the transcription start is the capital letter

Genes in order:
1. waaA (b3633): KDO transferase
2. coaD (b3634): pantetheine-phosphate adenylyltransferase

Transcription units:
- waaA, from promoter waaAp1 (sigma70), start -24 from waaA, sequence ttaagtcaaaaacgggaaaagtaatggtaaagccacagctaaatacatagaatccccagcAcatccataagtcagctattt. Unrated evidence, PMID 3539701.
- waaA, from promoter waaAp2 (sigma70), start -284 from waaA, sequence aggctcaacagctacctgaatactgataacgcacttactttgacgtgctagtgtatcattTctttcgcagcaatccgaccc. Unrated evidence, PMID 3539701.
- waaA, coaD, from promoter waaAp1 (sigma70), start -24 from waaA, sequence ttaagtcaaaaacgggaaaagtaatggtaaagccacagctaaatacatagaatccccagcAcatccataagtcagctattt. Unrated evidence, PMID 1447141.

Operon: kdtA-coaD
